pathway: Biosynthesis of siderophore group nonribosomal peptides

ModelSEED model template for Gram-negative bacteria, version 7. Each reaction is followed by the functional roles that bring it into a model.

Chorismate <=> Isochorismate (rxn01258; conditional)
  requires: Menaquinone-specific isochorismate synthase (EC 5.4.4.2) OR Isochorismate synthase (EC 5.4.4.2) of siderophore biosynthesis OR Isochorismate synthase (EC 5.4.4.2) OR Phylloquinone-specific isochorismate synthase (EC 5.4.4.2) OR Isochorismate synthase (EC 5.4.4.2) [bacillibactin] siderophore OR Isochorismate synthase (EC 5.4.4.2) [enterobactin] siderophore OR Isochorismate synthase (EC 5.4.4.2) [pyochelin] siderophore
H2O + Isochorismate => Pyruvate + 2,3-Dihydroxy-2,3-dihydrobenzoate (rxn02177; conditional)
  requires: Isochorismatase (EC 3.3.2.1) [enterobactin] siderophore OR Isochorismatase (EC 3.3.2.1) OR Isochorismatase (EC 3.3.2.1) of siderophore biosynthesis OR Isochorismatase (EC 3.3.2.1) [bacillibactin] siderophore
NAD + 2,3-Dihydroxy-2,3-dihydrobenzoate => NADH + H+ + 2,3-Dihydroxybenzoate (rxn01094; conditional)
  requires: 2,3-dihydro-2,3-dihydroxybenzoate dehydrogenase (EC 1.3.1.28) [enterobactin] siderophore OR 2,3-dihydro-2,3-dihydroxybenzoate dehydrogenase (EC 1.3.1.28) OR 2,3-dihydro-2,3-dihydroxybenzoate dehydrogenase (EC 1.3.1.28) [bacillibactin] siderophore
Isochorismate => Pyruvate + SALC (rxn04454; conditional)
  requires: Spore photoproduct lyase (EC 4.1.99.-)